lonidamine
Mus musculus, Comparative Toxicogenomics Database, MeSH C016371

Lonidamine binds to protein:
- Pycard (PMID 36577999)

Interactions in context:
- lonidamine inhibits the reaction [Acetylmuramyl-Alanyl-Isoglutamine results in increased cleavage of CASP1 protein] (PMID 36577999)
- lonidamine inhibits the reaction [[lipopolysaccharide, Escherichia coli O111 B4 co-treated with Adenosine Triphosphate] promotes the reaction [PYCARD protein binds to CASP1 protein]] (PMID 36577999)
- lonidamine inhibits the reaction [[lipopolysaccharide, Escherichia coli O111 B4 co-treated with Adenosine Triphosphate] results in increased cleavage of CASP1 protein] (PMID 36577999)
- lonidamine inhibits the reaction [[lipopolysaccharide, Escherichia coli O111 B4 co-treated with Imiquimod] results in increased cleavage of CASP1 protein] (PMID 36577999)
- lonidamine inhibits the reaction [[lipopolysaccharide, Escherichia coli O111 B4 co-treated with Nigericin] results in increased cleavage of CASP1 protein] (PMID 36577999)
- lonidamine inhibits the reaction [[lipopolysaccharide, Escherichia coli O111 B4 co-treated with Uric Acid] results in increased cleavage of CASP1 protein] (PMID 36577999)
- lonidamine inhibits the reaction [[myelin oligodendrocyte glycoprotein (35-55) co-treated with Freund's Adjuvant co-treated with Pertussis Toxin co-treated with betadex] results in increased expression of CASP1 protein] (PMID 36577999)
- lonidamine inhibits the reaction [Poly dA-dT results in increased cleavage of CASP1 protein] (PMID 36577999)
- lonidamine inhibits the reaction [[lipopolysaccharide, Escherichia coli O111 B4 co-treated with Adenosine Triphosphate] results in increased cleavage of GSDMD protein] (PMID 36577999)
- lonidamine inhibits the reaction [[lipopolysaccharide, Escherichia coli O111 B4 co-treated with Imiquimod] results in increased cleavage of GSDMD protein] (PMID 36577999)
- lonidamine inhibits the reaction [[lipopolysaccharide, Escherichia coli O111 B4 co-treated with Nigericin] results in increased cleavage of GSDMD protein] (PMID 36577999)
- lonidamine inhibits the reaction [[lipopolysaccharide, Escherichia coli O111 B4 co-treated with Uric Acid] results in increased cleavage of GSDMD protein] (PMID 36577999)
- lonidamine inhibits the reaction [[myelin oligodendrocyte glycoprotein (35-55) co-treated with Freund's Adjuvant co-treated with Pertussis Toxin co-treated with betadex] results in increased expression of GSDMD protein] (PMID 36577999)
- lonidamine inhibits the reaction [[lipopolysaccharide, Escherichia coli O111 B4 co-treated with Adenosine Triphosphate] results in increased secretion of IL18 protein] (PMID 36577999)
- lonidamine inhibits the reaction [[myelin oligodendrocyte glycoprotein (35-55) co-treated with Freund's Adjuvant co-treated with Pertussis Toxin co-treated with betadex] results in increased expression of IL18 protein] (PMID 36577999)
- lonidamine inhibits the reaction [Acetylmuramyl-Alanyl-Isoglutamine results in increased secretion of IL1B protein] (PMID 36577999)
- lonidamine inhibits the reaction [[lipopolysaccharide, Escherichia coli O111 B4 co-treated with Adenosine Triphosphate] results in increased secretion of and affects the cleavage of IL1B protein] (PMID 36577999)
- lonidamine inhibits the reaction [[lipopolysaccharide, Escherichia coli O111 B4 co-treated with Imiquimod] results in increased secretion of IL1B protein] (PMID 36577999)
- lonidamine inhibits the reaction [[lipopolysaccharide, Escherichia coli O111 B4 co-treated with Nigericin] results in increased secretion of IL1B protein] (PMID 36577999)
- lonidamine inhibits the reaction [[lipopolysaccharide, Escherichia coli O111 B4 co-treated with Uric Acid] results in increased secretion of IL1B protein] (PMID 36577999)
- lonidamine inhibits the reaction [[myelin oligodendrocyte glycoprotein (35-55) co-treated with Freund's Adjuvant co-treated with Pertussis Toxin co-treated with betadex] results in increased expression of IL1B protein] (PMID 36577999)
- lonidamine inhibits the reaction [Poly dA-dT results in increased secretion of IL1B protein] (PMID 36577999)
- lonidamine inhibits the reaction [[lipopolysaccharide, Escherichia coli O111 B4 co-treated with Adenosine Triphosphate] promotes the reaction [PYCARD protein binds to PYCARD protein]] (PMID 36577999)
- lonidamine inhibits the reaction [[myelin oligodendrocyte glycoprotein (35-55) co-treated with Freund's Adjuvant co-treated with Pertussis Toxin co-treated with betadex] inhibits the reaction [PYCARD protein binds to PYCARD protein]] (PMID 36577999)

Effects on cell and tissue processes:
- lonidamine inhibits the reaction [[lipopolysaccharide, Escherichia coli O111 B4 co-treated with Adenosine Triphosphate] results in increased cell death], in Bone Marrow, Macrophages, Cells, Cultured (PMID 36577999)
- lonidamine inhibits the reaction [[myelin oligodendrocyte glycoprotein (35-55) co-treated with Freund's Adjuvant co-treated with Pertussis Toxin co-treated with betadex] results in increased leukocyte migration involved in immune response], in Spinal Cord (PMID 36577999)
- lonidamine inhibits the reaction [[myelin oligodendrocyte glycoprotein (35-55) co-treated with Freund's Adjuvant co-treated with Pertussis Toxin co-treated with betadex] results in increased leukocyte migration involved in immune response], in Brain (PMID 36577999)
- lonidamine inhibits the reaction [[myelin oligodendrocyte glycoprotein (35-55) co-treated with Freund's Adjuvant co-treated with Pertussis Toxin co-treated with betadex] results in increased leukocyte migration involved in inflammatory response], in Spinal Cord (PMID 36577999)
- lonidamine inhibits the reaction [[myelin oligodendrocyte glycoprotein (35-55) co-treated with Freund's Adjuvant co-treated with Pertussis Toxin co-treated with betadex] results in decreased myelination], in Spinal Cord, Neurons (PMID 36577999)
- lonidamine inhibits the reaction [[lipopolysaccharide, Escherichia coli O111 B4 co-treated with Adenosine Triphosphate] results in increased NLRP3 inflammasome complex assembly], in Bone Marrow, Macrophages, Cells, Cultured (PMID 36577999)
